SynGO synapse annotation of Npy1r
GO-CAM causal activity model. Organism: Rattus norvegicus.
Rationale: Fig. 1. NPY inhibits 4AP- and KCl-evoked glutamate release from rat cerebrocortical synaptosomes Fig. 2. NPY-mediated inhibition of 4AP-evoked glutamate release is mimicked by the selective NPY Y1 receptor agonist and is blocked by the selective NPY Y1 receptor antagonist. Fig. 4. Release inhibition by NPY is due to a reduction in the depolarization-evoked rise in [Ca2+]C. Fig. 5. NPY does not alter the synaptosomal membrane potential.. Experimental description: - "Synaptosomes were purified as described previously (Sihra, 1997). Briefly, the cerebral cortex from 2-month-old male Sprague-Dawley rats"

Annotated activities:
1. activity of Npy1r [cell fractionation, pharmacological assay, radioisotope assay: PMID 16026936]
   part of: regulation of synaptic vesicle exocytosis (occurs in cerebral cortex) [PMID 16026936]

Gene products: Npy1r